RHEA:25828: an N-acyl-(4R)-4-hydroxysphinganine + AH2 + O2 = a (4R,8E)-4-hydroxysphingenine ceramide + A + 2 H2O

Left side:
- an N-acyl-(4R)-4-hydroxysphinganine [N-acylphytosphingosine]: CHEBI:31998; formula C19H38NO4R, charge 0; SMILES *C(=O)N[C@@H](CO)[C@H](O)[C@H](O)CCCCCCCCCCCCCC
- AH2 [hydrogen donor]: CHEBI:17499; formula H2R, charge 0; SMILES [H]*[H]
- O2 [dioxygen]: CHEBI:15379; formula O2, charge 0; SMILES O=O
Right side:
- a (4R,8E)-4-hydroxysphingenine ceramide [N-acyl-Δ8-phytosphingenine]: CHEBI:50934; formula C19H36NO4R, charge 0; SMILES *C(=O)N[C@@H](CO)[C@H](O)[C@H](O)CCC/C=C/CCCCCCCCC
- A [hydrogen acceptor]: CHEBI:13193; formula R, charge 0; SMILES *
- 2 x H2O [water]: CHEBI:15377; formula H2O, charge 0; SMILES O
Reaction SMILES (left to right): *C(=O)N[C@@H](CO)[C@H](O)[C@H](O)CCCCCCCCCCCCCC.[H]*[H].O=O>>*C(=O)N[C@@H](CO)[C@H](O)[C@H](O)CCC/C=C/CCCCCCCCC.*.[H]O[H].[H]O[H]
Status: approved, chemically balanced.
General form of 1 reaction(s):
- an N-acyl-(4R)-4-hydroxysphinganine + 2 Fe(II)-[cytochrome b5] + O2 + 2 H(+) = a (4R,8E)-4-hydroxysphingenine ceramide + 2 Fe(III)-[cytochrome b5] + 2 H2O (RHEA:46268)

Literature: PMID:11171153, PMID:15978045, PMID:10328826, PMID:12203571, PMID:12402089, PMID:22023480, PMID:11368168, PMID:9786850
